OptFlux repository model iTO977: Mitochondrial type II fatty acid synthase
Organism: Saccharomyces cerevisiae S288C
18 reactions and 5 genes.

1. Acyl carrier protein, mitochondrial (ACP1)
   ubiquinone-9_C54H82O4 + NADH_C21H29N7O14P2 => ubiquinol + NAD(+)_C21H27N7O14P2  (mitochondrion)
   Genes: (((ACP1 [YKL192C] and CEM1 [YER061C]) and MCT1 [YOR221C]) and OAR1 [YKL055C]) or NDI1 [YML120C]

2. Malonyl CoA-acyl carrier protein transacylase, mitochondrial (MCT1), EC 2.3.1.39
   malonyl-CoA_C24H38N7O19P3S + acyl-carrier protein_HSR <=> malonyl-[acp] + coenzyme A_C21H36N7O16P3S  (mitochondrion)
   Genes: MCT1 [YOR221C]

3. 3-oxoacyl-[acyl-carrier-protein] synthase homolog (CEM1_1), EC 2.3.1.41
   malonyl-[acp] + acetyl-[acp] => acetoacetyl-[acp] + CO2_CO2 + acyl-carrier protein_HSR  (mitochondrion)
   Genes: CEM1 [YER061C]

4. Mitochondrial 3-oxoacyl-[acyl-carrier-protein] reductase (OAR1_1), EC 1.-.-.-
   acetoacetyl-[acp] + NADPH_C21H30N7O17P3 <=> (R)-3-hydroxybutanoyl-[acp] + NADP(+)_C21H28N7O17P3  (mitochondrion)
   Genes: OAR1 [YKL055C]

5. Mitochondrial 3-oxoacyl-[acyl-carrier-protein] reductase (OAR1_6), EC 1.-.-.-
   NADPH_C21H30N7O17P3 + 3-oxotetradecanoyl-[acp] <=> (R)-3-hydroxytetradecanoyl-[acp] + NADP(+)_C21H28N7O17P3  (mitochondrion)
   Genes: OAR1 [YKL055C]

6. Mitochondrial 3-oxoacyl-[acyl-carrier-protein] reductase (OAR1_5), EC 1.-.-.-
   3-oxododecanoyl-[acp] + NADPH_C21H30N7O17P3 <=> (R)-3-hydroxydodecanoyl-[acp] + NADP(+)_C21H28N7O17P3  (mitochondrion)
   Genes: OAR1 [YKL055C]

7. Mitochondrial 3-oxoacyl-[acyl-carrier-protein] reductase (OAR1_8), EC 1.-.-.-
   NADPH_C21H30N7O17P3 + 3-oxostearoyl-[acp] <=> NADP(+)_C21H28N7O17P3 + 3-hydroxyoctadecanoyl-[acp]  (mitochondrion)
   Genes: OAR1 [YKL055C]

8. Mitochondrial 3-oxoacyl-[acyl-carrier-protein] reductase (OAR1_7), EC 1.-.-.-
   NADPH_C21H30N7O17P3 + 3-oxohexadecanoyl-[acp] <=> (R)-3-hydroxypalmitoyl-[acp] + NADP(+)_C21H28N7O17P3  (mitochondrion)
   Genes: OAR1 [YKL055C]

9. Mitochondrial 3-oxoacyl-[acyl-carrier-protein] reductase (OAR1_2), EC 1.-.-.-
   NADPH_C21H30N7O17P3 + 3-oxohexanoyl-[acp] <=> (R)-3-hydroxyhexanoyl-[acp] + NADP(+)_C21H28N7O17P3  (mitochondrion)
   Genes: OAR1 [YKL055C]

10. Mitochondrial 3-oxoacyl-[acyl-carrier-protein] reductase (OAR1_4), EC 1.-.-.-
   3-oxodecanoyl-[acp] + NADPH_C21H30N7O17P3 <=> (R)-3-hydroxydecanoyl-[acp] + NADP(+)_C21H28N7O17P3  (mitochondrion)
   Genes: OAR1 [YKL055C]

11. Mitochondrial 3-oxoacyl-[acyl-carrier-protein] reductase (OAR1_3), EC 1.-.-.-
   NADPH_C21H30N7O17P3 + 3-oxooctanoyl-[acp] <=> (R)-3-hydroxyoctanoyl-[acp] + NADP(+)_C21H28N7O17P3  (mitochondrion)
   Genes: OAR1 [YKL055C]

12. 3-oxoacyl-[acyl-carrier-protein] synthase homolog (CEM1_2), EC 2.3.1.41
   butyryl-[acp] + malonyl-[acp] => CO2_CO2 + 3-oxohexanoyl-[acp] + acyl-carrier protein_HSR  (mitochondrion)
   Genes: CEM1 [YER061C]

13. 3-oxoacyl-[acyl-carrier-protein] synthase homolog (CEM1_3), EC 2.3.1.41
   hexanoyl-[acp] + malonyl-[acp] => CO2_CO2 + 3-oxooctanoyl-[acp] + acyl-carrier protein_HSR  (mitochondrion)
   Genes: CEM1 [YER061C]

14. 3-oxoacyl-[acyl-carrier-protein] synthase homolog (CEM1_8), EC 2.3.1.41
   hexadecanoyl-[acp] + malonyl-[acp] => CO2_CO2 + 3-oxostearoyl-[acp] + acyl-carrier protein_HSR  (mitochondrion)
   Genes: CEM1 [YER061C]

15. 3-oxoacyl-[acyl-carrier-protein] synthase homolog (CEM1_4), EC 2.3.1.41
   malonyl-[acp] + octanoyl-[acp] => CO2_CO2 + 3-oxodecanoyl-[acp] + acyl-carrier protein_HSR  (mitochondrion)
   Genes: CEM1 [YER061C]

16. 3-oxoacyl-[acyl-carrier-protein] synthase homolog (CEM1_5), EC 2.3.1.41
   malonyl-[acp] + decanoyl-[acp] => CO2_CO2 + 3-oxododecanoyl-[acp] + acyl-carrier protein_HSR  (mitochondrion)
   Genes: CEM1 [YER061C]

17. 3-oxoacyl-[acyl-carrier-protein] synthase homolog (CEM1_6), EC 2.3.1.41
   malonyl-[acp] + dodecanoyl-[acp] => CO2_CO2 + acyl-carrier protein_HSR + 3-oxotetradecanoyl-[acp]  (mitochondrion)
   Genes: CEM1 [YER061C]

18. 3-oxoacyl-[acyl-carrier-protein] synthase homolog (CEM1_7), EC 2.3.1.41
   malonyl-[acp] + tetradecanoyl-[acp] => CO2_CO2 + 3-oxohexadecanoyl-[acp] + acyl-carrier protein_HSR  (mitochondrion)
   Genes: CEM1 [YER061C]